Pathway: IMP biosynthesis via de novo pathway
Organism: Pseudomonas fluorescens (strain ATCC BAA-477 / NRRL B-23932 / Pf-5)

Class: Purine metabolism

Sub-pathway: 5-amino-1-(5-phospho-D-ribosyl)imidazole-4-carboxamide from 5-amino-1-(5-phospho-D-ribosyl)imidazole-4-carboxylate
Step 1 of 2: Phosphoribosylaminoimidazole-succinocarboxamide synthase, gene purC (PFL_1460), UniProt Q4KGP5, EC 6.3.2.6
  5-amino-1-(5-phospho-D-ribosyl)imidazole-4-carboxylate + L-aspartate + ATP = (2S)-2-[5-amino-1-(5-phospho-beta-D-ribosyl)imidazole-4-carboxamido]succinate + ADP + phosphate + 2 H(+) [RHEA:22628]
  Evidence for the pathway: by sequence model

Sub-pathway: 5-formamido-1-(5-phospho-D-ribosyl)imidazole-4-carboxamide from 5-amino-1-(5-phospho-D-ribosyl)imidazole-4-carboxamide (10-formyl THF route)
Step 1 of 1: Bifunctional purine biosynthesis protein PurH, gene purH (PFL_0666), UniProt Q4KIX5, EC 2.1.2.3, 3.5.4.10
  (6R)-10-formyltetrahydrofolate + 5-amino-1-(5-phospho-beta-D-ribosyl)imidazole-4-carboxamide = 5-formamido-1-(5-phospho-D-ribosyl)imidazole-4-carboxamide + (6S)-5,6,7,8-tetrahydrofolate [RHEA:22192]
  IMP + H2O = 5-formamido-1-(5-phospho-D-ribosyl)imidazole-4-carboxamide [RHEA:18445]
  Evidence for the pathway: by sequence model

Sub-pathway: IMP from 5-formamido-1-(5-phospho-D-ribosyl)imidazole-4-carboxamide
Step 1 of 1: Bifunctional purine biosynthesis protein PurH, gene purH (PFL_0666), UniProt Q4KIX5, EC 2.1.2.3, 3.5.4.10
  (6R)-10-formyltetrahydrofolate + 5-amino-1-(5-phospho-beta-D-ribosyl)imidazole-4-carboxamide = 5-formamido-1-(5-phospho-D-ribosyl)imidazole-4-carboxamide + (6S)-5,6,7,8-tetrahydrofolate [RHEA:22192]
  IMP + H2O = 5-formamido-1-(5-phospho-D-ribosyl)imidazole-4-carboxamide [RHEA:18445]
  Evidence for the pathway: by sequence model

Sub-pathway: N(2)-formyl-N(1)-(5-phospho-D-ribosyl)glycinamide from N(1)-(5-phospho-D-ribosyl)glycinamide (formate route)
Step 1 of 1: Formate-dependent phosphoribosylglycinamide formyltransferase, gene purT (PFL_1089), UniProt Q4KHR3, EC 6.3.1.21
  N(1)-(5-phospho-beta-D-ribosyl)glycinamide + formate + ATP => N(2)-formyl-N(1)-(5-phospho-beta-D-ribosyl)glycinamide + ADP + phosphate + H(+) [RHEA:24829]
  Evidence for the pathway: by sequence model

Sub-pathway: 5-amino-1-(5-phospho-D-ribosyl)imidazole from N(2)-formyl-N(1)-(5-phospho-D-ribosyl)glycinamide
Step 1 of 2: Phosphoribosylformylglycinamidine synthase, gene purL (PFL_1076), UniProt Q4KHS6, EC 6.3.5.3
  N(2)-formyl-N(1)-(5-phospho-beta-D-ribosyl)glycinamide + L-glutamine + ATP + H2O = 2-formamido-N(1)-(5-O-phospho-beta-D-ribosyl)acetamidine + L-glutamate + ADP + phosphate + H(+) [RHEA:17129]
  Location: Cytoplasm
  Function: Phosphoribosylformylglycinamidine synthase involved in the purines biosynthetic pathway. Catalyzes the ATP-dependent conversion of formylglycinamide ribonucleotide (FGAR) and glutamine to yield formylglycinamidine ribonucleotide (FGAM) and glutamate.
  Evidence for the pathway: by sequence model
Step 2 of 2: Phosphoribosylformylglycinamidine cyclo-ligase, gene purM (PFL_4440), UniProt Q4K8A5, EC 6.3.3.1
  2-formamido-N(1)-(5-O-phospho-beta-D-ribosyl)acetamidine + ATP = 5-amino-1-(5-phospho-beta-D-ribosyl)imidazole + ADP + phosphate + H(+) [RHEA:23032]
  Location: Cytoplasm
  Evidence for the pathway: by sequence model
